MNXR203088: reaction in the MetaNetX namespace

Reaction: GDP (MNXM1103285) + dTTP (MNXM394) = GTP (MNXM1103553) + dTDP (MNXM152)
Mass and charge balanced.
Compounds:
- GDP (MNXM1103285; chebi:58189), C10H12N5O11P2, charge -3, SMILES NC1=NC2=C(N=CN2[C@@H]2O[C@H](COP(=O)([O-])OP(=O)([O-])[O-])[C@@H](O)[C@H]2O)C(=O)N1
- dTTP (MNXM394; chebi:37568), C10H13N2O14P3, charge -4, SMILES CC1=CN([C@H]2C[C@H](O)[C@@H](COP(=O)([O-])OP(=O)([O-])OP(=O)([O-])[O-])O2)C(=O)NC1=O
- GTP (MNXM1103553; chebi:37565), C10H12N5O14P3, charge -4, SMILES NC1=NC2=C(N=CN2[C@@H]2O[C@H](COP(=O)([O-])OP(=O)([O-])OP(=O)([O-])[O-])[C@@H](O)[C@H]2O)C(=O)N1
- dTDP (MNXM152; chebi:58369), C10H13N2O11P2, charge -3, SMILES CC1=CN([C@H]2C[C@H](O)[C@@H](COP(=O)([O-])OP(=O)([O-])[O-])O2)C(=O)NC1=O

The same reaction in each source database:
- Rhea 79867: dTDP + GTP = dTTP + GDP
